Organism: Salmonella gallinarum (strain 287/91 / NCTC 13346)

Sub-pathway: D-glyceraldehyde 3-phosphate and glycerone phosphate from D-glucose
Step 2 of 4: Glucose-6-phosphate isomerase, gene pgi (SG4063), UniProt B5R7S0, EC 5.3.1.9
  alpha-D-glucose 6-phosphate = beta-D-fructose 6-phosphate [RHEA:11816]
  Location: Cytoplasm
  Evidence for the pathway: by sequence model
Step 3 of 4: ATP-dependent 6-phosphofructokinase, gene pfkA (SG3359), UniProt B5RFA9, EC 2.7.1.11
  beta-D-fructose 6-phosphate + ATP = beta-D-fructose 1,6-bisphosphate + ADP + H(+) [RHEA:16109]
  Cofactors: Mg(2+)
  Regulation: Allosterically activated by ADP and other diphosphonucleosides, and allosterically inhibited by phosphoenolpyruvate.
  Location: Cytoplasm
  Function: Catalyzes the phosphorylation of D-fructose 6-phosphate to fructose 1,6-bisphosphate by ATP, the first committing step of glycolysis.
  Evidence for the pathway: by sequence model

Sub-pathway: D-glyceraldehyde 3-phosphate from glycerone phosphate
Step 1 of 1: Triosephosphate isomerase, gene tpiA (SG3339), UniProt B5RF90, EC 5.3.1.1
  D-glyceraldehyde 3-phosphate = dihydroxyacetone phosphate [RHEA:18585]
  Location: Cytoplasm
  Function: Involved in the gluconeogenesis. Catalyzes stereospecifically the conversion of dihydroxyacetone phosphate (DHAP) to D-glyceraldehyde-3-phosphate (G3P).
  Evidence for the pathway: by sequence model

Sub-pathway: pyruvate from D-glyceraldehyde 3-phosphate
Step 2 of 5: Phosphoglycerate kinase, gene pgk (SG2964), UniProt B5RE30, EC 2.7.2.3
  (2R)-3-phosphoglycerate + ATP = (2R)-3-phospho-glyceroyl phosphate + ADP [RHEA:14801]
  Location: Cytoplasm
  Evidence for the pathway: by sequence model
Step 3 of 5: 2,3-bisphosphoglycerate-dependent phosphoglycerate mutase, gene gpmA (SG0750), UniProt B5R739, EC 5.4.2.11
  (2R)-2-phosphoglycerate = (2R)-3-phosphoglycerate [RHEA:15901]
  Evidence for the pathway: by sequence model
Step 3 of 5: Probable phosphoglycerate mutase GpmB, gene gpmB (SG4407), UniProt B5R9W3, EC 5.4.2.-
  (2R)-2-phosphoglycerate = (2R)-3-phosphoglycerate [RHEA:15901]
  Evidence for the pathway: by sequence model
Step 4 of 5: Enolase, gene eno (SG2856), UniProt B5RDS5, EC 4.2.1.11
  (2R)-2-phosphoglycerate = phosphoenolpyruvate + H2O [RHEA:10164]
  Cofactors: Mg(2+)
  Location: Cytoplasm. Secreted. Cell surface
  Evidence for the pathway: by sequence model

Pathway: glycolysis (carbohydrate degradation) in Salmonella gallinarum (strain 287/91 / NCTC 13346).
